# WD repeat-containing protein 17
KEGG ortholog K24740
Symbol: WDR17

Functional classification
* KEGG Orthology (KO) > Brite Hierarchies > Protein families: signaling and cellular processes > Domain-containing proteins not elsewhere classified
* Domain-containing proteins not elsewhere classified > WD40 repeat (WDR) domain-containing proteins > Other WDR domain-containing proteins

Genes in model organisms
* Homo sapiens (human): WDR17
* Mus musculus (house mouse): Wdr17
* Rattus norvegicus (rat): Wdr17
* Danio rerio (zebrafish): wdr17

References
* Stohr H et al. Cloning and characterization of WDR17, a novel WD repeat-containing gene on chromosome 4q34. Biochim Biophys Acta 1579:18-25 (2002) PMID:12401215
